Pathway figure: Model for the noncanonical HDR pathways at two-ended DSBs
Paper: Noncanonical views of homology-directed DNA repair. Priyanka Verma, et al. Genes Dev. 2016 May 15;30(10):1138-1154. PMC4888836, F1
Automatic matches of the figure's words to Homo sapiens gene names (unchecked): MRE11, EXO1, ERCC1, RAD52, RAD51, RTEL1, POLE
Automatic matches of the figure's words to Mus musculus gene names (unchecked): Exo1, Ercc1, Rad52, Rad51, Rtel1, Pole

Caption: Model for the noncanonical HDR pathways at two-ended DSBs. Single-stranded annealing (SSA), microhomology-mediated end-joining (MMEJ), and synthesis-dependent strand annealing (SDSA) use the same end resection machinery as the GC pathway. SSA or MMEJ operates in the absence of 3′ single-stranded tail invasion into a homologous template. If the sequences revealed after resection are direct repeats, SSA is favored over MMEJ. Repair by SDSA occurs when the 3′ invading strand, after undergoing limited DNA synthesis, is displaced from the D loop by a helicase and anneals back to a complementary strand. Mammalian proteins required for each pathway are shown; those proteins for which direct evidence is currently lacking are followed by a question mark. For simplicity, nuclease ERCC1 is shown on only one strand.
